Alterations in glycosylation and their impact on synaptic dysfunction associated with ASD
Does Altered Membrane Glycosylation Contribute to Neurodevelopmental Dysfunction in Autism Spectrum Disorder?. Vinicius J. S. Osterne, et al. Membranes (Basel). 2026 Jan;16(1). PMC12843719, F1

Schematic representation of alterations in glycosylation and their impact on synaptic dysfunction associated with ASD. (A) The enzyme ST8SIA2 catalyzes the polysialylation of NCAM1, modulating its adhesive function, axonal dynamics, and synaptic remodeling. Beyond cell adhesion, NCAM1 forms a complex with EphA3, whose activation by EphrinA5 triggers the RhoA–Rock1/2 pathway and promotes axonal retraction and synaptic pruning. NCAM1 also influences neuroinflammatory responses by modulating NF-κB and MAPK signaling in astrocytes. Reduced expression of NCAM1 and ST8SIA2 in ASD diminishes polysialylation and disrupts synaptic plasticity and stability. Glycosylation defects also impair neuroligin (NLGN), where mutations hinder ER-to-Golgi trafficking or enhance ADAM10-mediated cleavage, reducing functional NLGN at the synaptic membrane. Loss of the HNK-1 epitope on specific proteoglycans interferes with Slit/Robo signaling, compromising axonal guidance, while anti-HNK-1 antibodies may further disrupt the blood–brain barrier and extracellular matrix interactions. Decreased EXT1 expression impairs heparan sulfate (HS) chain elongation in glypicans, adding further deficits to axonal navigation and circuit formation during neurodevelopment. (B) Representative glycan structures associated with these mechanisms, including N-glycans and polysialylated chains present in NCAM1, O-glycans characteristic of neuroligin and neurexin, and HS/heparan sulfate motifs found in proteoglycans and glypicans

Automatic matches of the figure's words to Homo sapiens gene names (unchecked): NCAM1, ADAM10, EPHA5, EPHA3, ST8SIA2, RHOA, GAL, EXT1
